# PLOD2-FKBP10 complex

Organism: Homo sapiens
Source: CORUM
Purification: coimmunoprecipitation
Reference: PMID 28378777

FKBP65-dependent peptidyl-prolyl isomerase domain/activity is responsible for its interaction with LH2 and ultimately to regulate the formation of LH2-mediated collagen cross-links.

Subunits (2):
- FKBP10 (FKBP prolyl isomerase 10): Peptidyl-prolyl cis-trans isomerase FKBP10
- PLOD2 (procollagen-lysine,2-oxoglutarate 5-dioxygenase 2): Procollagen-lysine,2-oxoglutarate 5-dioxygenase 2

Functions: collagen fibril organization
